CUL1: innate immunity interactions
Curated in InnateDB. Organism: Homo sapiens.

- BTRC interacts with CUL1 (physical association). anti bait coimmunoprecipitation, PMID 17318178; anti tag coimmunoprecipitation, epithelial cell, cervical cancer cell line, PMID 12609982; coimmunoprecipitation, epithelial cell, cervical cancer cell line, PMID 15917222; coimmunoprecipitation, epithelial cell, cervical cancer cell line, PMID 11850407; anti tag coimmunoprecipitation, epithelial cell, cervical cancer cell line, PMID 10066435; affinity chromatography technology, PMID 15966899; affinity chromatography technology, PMID 19615732; affinity chromatography technology, PMID 10531035; affinity chromatography technology, PMID 10066435; affinity chromatography technology, PMID 11850407; affinity chromatography technology, PMID 11483504; affinity chromatography technology, PMID 10713156; affinity chromatography technology, PMID 12609982; affinity chromatography technology, PMID 21249194; affinity chromatography technology, PMID 18056411; affinity chromatography technology, PMID 17318178; affinity chromatography technology, PMID 10644755; coimmunoprecipitation, PMID 10644755; coimmunoprecipitation, PMID 14603323; affinity chromatography technology, PMID 21145461; affinity chromatography technology, PMID 22851693; affinity chromatography technology, PMID 19150432; affinity chromatography technology, PMID 17215248; affinity chromatography technology, PMID 10023660; affinity chromatography technology, PMID 9990852; affinity chromatography technology, PMID 19966869; affinity chromatography technology, PMID 14603323; anti tag coimmunoprecipitation, epithelial cell, embryonic kidney cell line, PMID 21145461; affinity chromatography technology, PMID 25143387; affinity chromatography technology, PMID 25249620; anti tag coimmunoprecipitation, PMID 18354482
- CCNA2 interacts with CUL1 (physical association). coimmunoprecipitation, kidney cell line, PMID 9736735; affinity chromatography technology, PMID 21145461
- CCND1 interacts with CUL1 (physical association). coimmunoprecipitation, keratinocyte, keratinocyte cell line, PMID 9736735; affinity chromatography technology, PMID 17205132; affinity chromatography technology, PMID 17081987; affinity chromatography technology, PMID 18650423; affinity chromatography technology, PMID 9736735
- CDK2 interacts with CUL1 (physical association). coimmunoprecipitation, kidney cell line, PMID 9736735; affinity chromatography technology, PMID 9636170; affinity chromatography technology, PMID 21145461
- CDKN1A interacts with CUL1 (physical association). coimmunoprecipitation, keratinocyte, keratinocyte cell line, PMID 9736735; affinity chromatography technology, PMID 9736735
- COMMD1 interacts with CUL1 (physical association). coimmunoprecipitation, kidney cell line, PMID 14685242; pull down, PMID 21778237
- COPS5 interacts with CUL1 (physical association). affinity chromatography technology, PMID 16036220; affinity chromatography technology, PMID 19615732; affinity chromatography technology, PMID 21249194; affinity chromatography technology, PMID 21145461; affinity chromatography technology, PMID 22013077; affinity chromatography technology, PMID 22767593; affinity chromatography technology, PMID 21903097; affinity chromatography technology, PMID 22474075; anti tag coimmunoprecipitation, epithelial cell, embryonic kidney cell line, PMID 21145461
- COPS6 interacts with CUL1 (physical association). affinity chromatography technology, PMID 19615732; affinity chromatography technology, PMID 21145461; affinity chromatography technology, PMID 22474075; affinity chromatography technology, PMID 19295130; anti tag coimmunoprecipitation, epithelial cell, embryonic kidney cell line, PMID 21145461
- CUL1 interacts with CAND1 (physical association). anti bait coimmunoprecipitation, PMID 17290223; coimmunoprecipitation, embryonic kidney cell line, PMID 12684064; anti tag coimmunoprecipitation, epithelial cell, cervical cancer cell line, PMID 12609982; affinity chromatography technology, PMID 12706828; affinity chromatography technology, PMID 16036220; affinity chromatography technology, PMID 17439941; affinity chromatography technology, PMID 18173839; affinity chromatography technology, PMID 12609982; affinity chromatography technology, PMID 21249194; affinity chromatography technology, PMID 21145461; affinity chromatography technology, PMID 16861300; affinity chromatography technology, PMID 22474075; affinity chromatography technology, PMID 12504026; affinity chromatography technology, PMID 12684064; affinity chromatography technology, PMID 21169563; affinity chromatography technology, PMID 22767593; affinity chromatography technology, PMID 17438373; affinity chromatography technology, PMID 22013077; affinity chromatography technology, PMID 12504025; affinity chromatography technology, PMID 22405651; affinity chromatography technology, PMID 23453757; anti tag coimmunoprecipitation, epithelial cell, embryonic kidney cell line, PMID 21145461
- CUL1 interacts with CDC25A (physical association). anti tag coimmunoprecipitation, epithelial cell, cervical cancer cell line, PMID 12234927; affinity chromatography technology, PMID 14681206; affinity chromatography technology, PMID 14752276; affinity chromatography technology, PMID 14603323
- CUL1 interacts with Cops2 (physical association). affinity chromatography technology, fibroblast, embryonic fibroblast cell line, PMID 11337588
- CUL1 interacts with Cops3 (physical association). affinity chromatography technology, fibroblast, embryonic fibroblast cell line, PMID 11337588
- CUL1 interacts with Cops4 (physical association). affinity chromatography technology, fibroblast, embryonic fibroblast cell line, PMID 11337588
- CUL1 interacts with Cops5 (physical association). affinity chromatography technology, fibroblast, embryonic fibroblast cell line, PMID 11337588
- CUL1 interacts with Cops6 (physical association). affinity chromatography technology, fibroblast, embryonic fibroblast cell line, PMID 11337588
- CUL1 interacts with Cops7a (physical association). affinity chromatography technology, fibroblast, embryonic fibroblast cell line, PMID 11337588
- CUL1 interacts with Cops7b (physical association). affinity chromatography technology, fibroblast, embryonic fibroblast cell line, PMID 11337588
- CUL1 interacts with Cops8 (physical association). affinity chromatography technology, fibroblast, embryonic fibroblast cell line, PMID 11337588
- CUL1 interacts with Eef2 (physical association). affinity chromatography technology, fibroblast, embryonic fibroblast cell line, PMID 11337588
- CUL1 interacts with FBXL15 (physical association). affinity chromatography technology, PMID 21145461; affinity chromatography technology, PMID 21572392; anti tag coimmunoprecipitation, epithelial cell, embryonic kidney cell line, PMID 21145461
- CUL1 interacts with FBXO11 (physical association). affinity chromatography technology, PMID 17098746; affinity chromatography technology, PMID 22113614; affinity chromatography technology, PMID 21145461; anti bait coimmunoprecipitation, PMID 22113614; anti tag coimmunoprecipitation, epithelial cell, embryonic kidney cell line, PMID 21145461; affinity chromatography technology, PMID 23319600
- CUL1 interacts with FBXO17 (physical association). anti tag coimmunoprecipitation, epithelial cell, embryonic kidney cell line, PMID 21145461
- CUL1 interacts with FBXO18 (physical association). anti tag coimmunoprecipitation, kidney cell line, PMID 11956208; affinity chromatography technology, PMID 11956208; affinity chromatography technology, PMID 21145461; affinity chromatography technology, PMID 23319600
- CUL1 interacts with FBXO2 (physical association). anti tag coimmunoprecipitation, fibroblast, kidney, PMID 18203720; affinity chromatography technology, PMID 18203720; affinity chromatography technology, PMID 21135578; affinity chromatography technology, PMID 23319600
- CUL1 interacts with FBXO25 (physical association). anti tag coimmunoprecipitation, epithelial cell, cervical cancer cell line, PMID 16278047; affinity chromatography technology, PMID 16714087; affinity chromatography technology, PMID 16278047; affinity chromatography technology, PMID 20473970
- CUL1 interacts with FBXO3 (physical association). affinity chromatography technology, PMID 21145461; affinity chromatography technology, PMID 18809579; anti tag coimmunoprecipitation, epithelial cell, embryonic kidney cell line, PMID 21145461
- CUL1 interacts with FBXO6 (physical association). anti tag coimmunoprecipitation, fibroblast, kidney, PMID 17494702; affinity chromatography technology, PMID 21640084; affinity chromatography technology, PMID 17494702; affinity chromatography technology, PMID 18203720; affinity chromatography technology, PMID 22268729; affinity chromatography technology, PMID 17215248; anti tag coimmunoprecipitation, PMID 23108047
- CUL1 interacts with FBXO7 (physical association). anti tag coimmunoprecipitation, epithelial cell, cervical cancer cell line, PMID 16278047; affinity chromatography technology, PMID 15145941; affinity chromatography technology, PMID 10531035; affinity chromatography technology, PMID 18495667; affinity chromatography technology, PMID 21145461; affinity chromatography technology, PMID 16278047; anti tag coimmunoprecipitation, epithelial cell, embryonic kidney cell line, PMID 21145461
- CUL1 interacts with FBXW11 (physical association). anti tag coimmunoprecipitation, kidney cell line, PMID 10321728; affinity chromatography technology, PMID 19615732; affinity chromatography technology, PMID 10321728; affinity chromatography technology, PMID 10230406; affinity chromatography technology, PMID 10644755; coimmunoprecipitation, PMID 10644755; coimmunoprecipitation, PMID 14603323; affinity chromatography technology, PMID 22851693; affinity chromatography technology, PMID 21145461; affinity chromatography technology, PMID 19150432; affinity chromatography technology, PMID 14603323; anti tag coimmunoprecipitation, epithelial cell, embryonic kidney cell line, PMID 21145461; proximity ligation assay, PMID 25241761; affinity chromatography technology, PMID 24500709; anti tag coimmunoprecipitation, PMID 18354482
- CUL1 interacts with FBXW2 (physical association). affinity chromatography technology, PMID 10531035; coimmunoprecipitation, PMID 14603323; affinity chromatography technology, PMID 19398581; affinity chromatography technology, PMID 21145461; affinity chromatography technology, PMID 14603323; anti tag coimmunoprecipitation, epithelial cell, embryonic kidney cell line, PMID 21145461; anti tag coimmunoprecipitation, PMID 23108047; affinity chromatography technology, PMID 22268729
- CUL1 interacts with Fbxo3 (physical association). affinity chromatography technology, fibroblast, embryonic fibroblast cell line, PMID 11337588
- CUL1 interacts with Fbxo6 (physical association). affinity chromatography technology, fibroblast, embryonic fibroblast cell line, PMID 11337588
- CUL1 interacts with Fbxw2 (physical association). anti tag coimmunoprecipitation, kidney cell line, PMID 11735228
- CUL1 interacts with Fbxw4 (physical association). anti tag coimmunoprecipitation, kidney cell line, PMID 11735228
- CUL1 interacts with Fbxw8 (physical association). anti tag coimmunoprecipitation, embryonic kidney cell line, PMID 16880526; anti tag coimmunoprecipitation, kidney cell line, PMID 11735228
- CUL1 interacts with Gps1 (physical association). affinity chromatography technology, fibroblast, embryonic fibroblast cell line, PMID 11337588
- CUL1 interacts with Hey1 (physical association). affinity chromatography technology, fibroblast, embryonic fibroblast cell line, PMID 11337588
- CUL1 interacts with NFKBIA (physical association). coimmunoprecipitation, epithelial cell, cervical cancer cell line, PMID 10066435; anti tag coimmunoprecipitation, PMID 17914462; tandem affinity purification, PMID 14743216; affinity chromatography technology, PMID 11483504; affinity chromatography technology, PMID 10713156; affinity chromatography technology, PMID 10066435; affinity chromatography technology, PMID 11027288; affinity chromatography technology, PMID 22590978
- CUL1 interacts with PTGS2 (physical association). anti tag coimmunoprecipitation, epithelial cell, cervical cancer cell line, PMID 17429597; affinity chromatography technology, PMID 17429597; coimmunoprecipitation, epithelial cell, cervical cancer cell line, PMID 17429597
- CUL1 interacts with SKP2 (physical association). anti tag coimmunoprecipitation, epithelial cell, cervical cancer cell line, PMID 12609982; anti tag coimmunoprecipitation, kidney cell line, PMID 12417738; coimmunoprecipitation, epithelial cell, colorectal cancer cell line, PMID 9736735; affinity chromatography technology, PMID 16880511; affinity chromatography technology, PMID 17439941; affinity chromatography technology, PMID 16774918; affinity chromatography technology, PMID 12840033; affinity chromatography technology, PMID 18173839; affinity chromatography technology, PMID 12609982; affinity chromatography technology, PMID 21249194; affinity chromatography technology, PMID 19270694; affinity chromatography technology, PMID 21119685; affinity chromatography technology, PMID 9430629; affinity chromatography technology, PMID 21145461; affinity chromatography technology, PMID 17438373; affinity chromatography technology, PMID 19398581; affinity chromatography technology, PMID 22310285; affinity chromatography technology, PMID 20160477; affinity chromatography technology, PMID 22013077; affinity chromatography technology, PMID 9636170; affinity chromatography technology, PMID 10559916; affinity chromatography technology, PMID 22464731; affinity chromatography technology, PMID 15456869; affinity chromatography technology, PMID 17704768; affinity chromatography technology, PMID 9736735; affinity chromatography technology, PMID 18239684; anti tag coimmunoprecipitation, epithelial cell, embryonic kidney cell line, PMID 21145461; affinity chromatography technology, PMID 23868976; affinity chromatography technology, PMID 23951410; affinity chromatography technology, PMID 24085301; affinity chromatography technology, PMID 25143387; anti tag coimmunoprecipitation, PMID 18667692
- CUL1 interacts with TRIM21 (physical association). coimmunoprecipitation, epithelial cell, cervical cancer cell line, PMID 16880511; affinity chromatography technology, PMID 16880511
- CUL1 physically interacts with SKP1 (physical interaction). coimmunoprecipitation, kidney cell line, PMID 14685242; anti tag coimmunoprecipitation, kidney cell line, PMID 12417738; x-ray crystallography, PMID 11961546; pull down, PMID 15452136; two hybrid, PMID 10230407; pull down, PMID 21778237; two hybrid, PMID 9663463; pull down, PMID 9636170; two hybrid, PMID 9636170; pull down, PMID 12504025; pull down, PMID 18818696; pull down, PMID 9736735; isothermal titration calorimetry, PMID 18818696
- Complex of 3 interactors (physical association). anti tag coimmunoprecipitation, epithelial cell, ovary, PMID 10023660
- Complex of 3 interactors (physical association). anti tag coimmunoprecipitation, kidney cell line, PMID 10648623
- Complex of 3 interactors (physical association). anti tag coimmunoprecipitation, kidney cell line, PMID 10713156
- Complex of 3 interactors (physical association). anti tag coimmunoprecipitation, kidney cell line, PMID 11850407
- Complex of 3 interactors (physical association). anti tag coimmunoprecipitation, kidney cell line, PMID 9990852
- Complex of 3 interactors (physical association). coimmunoprecipitation, kidney cell line, PMID 10713156
- Complex of 3 interactors (physical association). pull down, kidney cell line, PMID 11956208
- Complex of 4 interactors (physical association). affinity chromatography technology, kidney cell line, PMID 9990852
- Complex of 4 interactors (physical association). anti tag coimmunoprecipitation, embryonic kidney cell line, PMID 16357137
- Complex of 4 interactors (physical association). anti tag coimmunoprecipitation, fibroblast, kidney, PMID 18203720
- Complex of 4 interactors (physical association). anti tag coimmunoprecipitation, kidney cell line, PMID 10713156
- Complex of 4 interactors (physical association). anti tag coimmunoprecipitation, kidney cell line, PMID 11850407
- Complex of 5 interactors (physical association). anti tag coimmunoprecipitation, epithelial cell, cervical cancer cell line, PMID 16036220
- Complex of 5 interactors (ubiquitination reaction; BTRC as enzyme, SKP1 as enzyme, CUL1 as enzyme, NFKBIA as enzyme target). enzymatic study, kidney cell line, PMID 10713156
- DCUN1D1 interacts with CUL1 (physical association). affinity chromatography technology, PMID 18826954; affinity chromatography technology, PMID 21145461; affinity chromatography technology, PMID 21247897; anti tag coimmunoprecipitation, epithelial cell, embryonic kidney cell line, PMID 21145461; affinity chromatography technology, PMID 24192928; affinity chromatography technology, PMID 19617556; anti tag coimmunoprecipitation, PMID 19617556
- FBXL18 interacts with CUL1 (physical association). affinity chromatography technology, PMID 21145461; anti tag coimmunoprecipitation, epithelial cell, embryonic kidney cell line, PMID 21145461
- FBXO21 interacts with CUL1 (physical association). affinity chromatography technology, PMID 21145461; anti tag coimmunoprecipitation, epithelial cell, embryonic kidney cell line, PMID 21145461
- FBXO22 interacts with CUL1 (physical association). affinity chromatography technology, PMID 21145461; anti tag coimmunoprecipitation, epithelial cell, embryonic kidney cell line, PMID 21145461; affinity chromatography technology, PMID 22268729
- FBXO4 interacts with CUL1 (physical association). anti tag coimmunoprecipitation, epithelial cell, cervical cancer cell line, PMID 16278047; affinity chromatography technology, PMID 17353931; affinity chromatography technology, PMID 10531035; affinity chromatography technology, PMID 22013077; affinity chromatography technology, PMID 16278047; anti tag coimmunoprecipitation, PMID 23108047; affinity chromatography technology, PMID 22268729; affinity chromatography technology, PMID 23319600
- FBXO9 interacts with CUL1 (physical association). affinity chromatography technology, PMID 21145461; anti tag coimmunoprecipitation, epithelial cell, embryonic kidney cell line, PMID 21145461
- GCM1 interacts with CUL1 (physical association). anti tag coimmunoprecipitation, embryonic kidney cell line, PMID 15640526; affinity chromatography technology, PMID 15640526
- HNRNPU interacts with CUL1 (physical association). coimmunoprecipitation, epithelial cell, cervical cancer cell line, PMID 11850407; affinity chromatography technology, PMID 21145461
- NEDD8 interacts with CUL1 (physical association). anti bait coimmunoprecipitation, PMID 17318178; affinity chromatography technology, PMID 16177058; affinity chromatography technology, PMID 16620772; affinity chromatography technology, PMID 18627766; affinity chromatography technology, PMID 21119685; affinity chromatography technology, PMID 17318178; affinity chromatography technology, PMID 18274552; affinity chromatography technology, PMID 11027288; affinity chromatography technology, PMID 21145461; affinity chromatography technology, PMID 12565873; affinity chromatography technology, PMID 17438373; affinity chromatography technology, PMID 17206147; affinity chromatography technology, PMID 18247557; affinity chromatography technology, PMID 10318914; affinity chromatography technology, PMID 22474075; affinity chromatography technology, PMID 16503656; affinity chromatography technology, PMID 22405651; affinity chromatography technology, PMID 23267066; affinity chromatography technology, PMID 19713960; anti tag coimmunoprecipitation, epithelial cell, embryonic kidney cell line, PMID 21145461; anti bait coimmunoprecipitation, PMID 19713960; affinity chromatography technology, PMID 24654937; affinity chromatography technology, PMID 19617556
- RBX1 interacts with CUL1 (physical association). anti tag coimmunoprecipitation, kidney cell line, PMID 12417738; anti tag coimmunoprecipitation, kidney cell line, PMID 10648623; anti tag coimmunoprecipitation, epithelial cell, cervical cancer cell line, PMID 12609982; affinity chromatography technology, PMID 12706828; affinity chromatography technology, PMID 16123592; affinity chromatography technology, PMID 15448697; affinity chromatography technology, PMID 16759355; affinity chromatography technology, PMID 11956208; affinity chromatography technology, PMID 18826954; affinity chromatography technology, PMID 10713156; affinity chromatography technology, PMID 11483504; affinity chromatography technology, PMID 10748083; affinity chromatography technology, PMID 11861641; affinity chromatography technology, PMID 10648623; affinity chromatography technology, PMID 10230407; affinity chromatography technology, PMID 12609982; affinity chromatography technology, PMID 19933270; affinity chromatography technology, PMID 20832730; affinity chromatography technology, PMID 12481031; affinity chromatography technology, PMID 12684064; affinity chromatography technology, PMID 22474075; affinity chromatography technology, PMID 20638939; affinity chromatography technology, PMID 22767593; affinity chromatography technology, PMID 11027288; affinity chromatography technology, PMID 12904573; affinity chromatography technology, PMID 21169563; affinity chromatography technology, PMID 12504025; affinity chromatography technology, PMID 22405651; affinity chromatography technology, PMID 22822056
- SKP1 interacts with CUL1 (physical association). anti bait coimmunoprecipitation, PMID 17290223; two hybrid, PMID 9663463; coimmunoprecipitation, PMID 9663463; coimmunoprecipitation, epithelial cell, colorectal cancer cell line, PMID 9736735; isothermal titration calorimetry, PMID 18818696; affinity chromatography technology, PMID 16759355; affinity chromatography technology, PMID 15966899; affinity chromatography technology, PMID 16357137; affinity chromatography technology, PMID 10648623; affinity chromatography technology, PMID 10713156; affinity chromatography technology, PMID 12628165; affinity chromatography technology, PMID 12609982; affinity chromatography technology, PMID 19270694; affinity chromatography technology, PMID 18094045; affinity chromatography technology, PMID 19933270; affinity chromatography technology, PMID 20832730; affinity chromatography technology, PMID 21249194; affinity chromatography technology, PMID 9430629; affinity chromatography technology, PMID 12904573; affinity chromatography technology, PMID 9636170; affinity chromatography technology, PMID 11027288; affinity chromatography technology, PMID 9663463; affinity chromatography technology, PMID 21169563; affinity chromatography technology, PMID 22767593; affinity chromatography technology, PMID 22474075; affinity chromatography technology, PMID 12684064; affinity chromatography technology, PMID 21145461; affinity chromatography technology, PMID 12504025; affinity chromatography technology, PMID 10023660; affinity chromatography technology, PMID 9990852; affinity chromatography technology, PMID 23324393; affinity chromatography technology, PMID 9736735; x-ray crystallography, PMID 11961546; anti tag coimmunoprecipitation, epithelial cell, embryonic kidney cell line, PMID 21145461; affinity chromatography technology, PMID 23951410
- Skp1a interacts with CUL1 (physical association). affinity chromatography technology, fibroblast, embryonic fibroblast cell line, PMID 11337588; affinity chromatography technology, PMID 12417738
- ZC3HC1 interacts with CUL1 (physical association). pull down, PMID 16009132; affinity chromatography technology, PMID 16009132; affinity chromatography technology, PMID 17389604